MNXR105201: Vitamin D2 exchange

Reaction: vitamin D2 (MNXM730751) [side 1] = vitamin D2 (MNXM730751) [side 2]
Mass and charge balanced. Transport between compartments.
Compounds:
- vitamin D2 (MNXM730751; chebi:28934), C28H44O, charge 0, SMILES C=C1CC[C@H](O)C/C1=C/C=C1\CCC[C@]2(C)[C@@H]([C@H](C)/C=C/[C@H](C)C(C)C)CC[C@@H]12

The same reaction in each source database:
- BiGG EX_vitd2_e (Vitamin D2 exchange): Vitamin D2; ergocalciferol [model boundary] = Vitamin D2; ergocalciferol [extracellular]
- BiGG VITD2t (Vitamin D2 release): Vitamin D2; ergocalciferol [extracellular] = Vitamin D2; ergocalciferol [cytosol]
- BiGG VITD2tm (Vitamin D2 transport from mitochondria): Vitamin D2; ergocalciferol [cytosol] = Vitamin D2; ergocalciferol [mitochondrion]
- VMH VITD2t: vitamin D2 [cytosol] => vitamin D2 [extracellular]
- VMH VITD2tm: vitamin D2 [mitochondrion] => vitamin D2 [cytosol]
